Relations of Homo sapiens MIR548AA2 in Comparative Toxicogenomics Database, through Pathway Commons

MIR548AA2 is affected by chromium(6+) [PMID 35101437].